Positive regulation of excitatory synapse assembly by Cdkl5. (Mouse)
Organism: Mus musculus
Type: Gene Ontology causal activity model
Gene products: Cdkl5, Dlg4, Lrrc4c

Steps, upstream to downstream:
1. protein serine/threonine kinase activity, enabled by Cdkl5 [direct assay: PMID 22922712]
   input: Lrrc4c [PMID 22922712]
   occurs in: dendritic spine [PMID 22922712]
   part of: positive regulation of excitatory synapse assembly [PMID 22922712]
   directly positively regulates (+) step 2 (Lrrc4c protein-macromolecule adaptor activity) [direct assay: PMID 22922712]
2. protein-macromolecule adaptor activity, enabled by Lrrc4c [direct assay: PMID 22922712]
   input: Dlg4 [PMID 22922712]
   occurs in: dendritic spine membrane [PMID 22922712]
   part of: positive regulation of excitatory synapse assembly [PMID 22922712]
   directly positively regulates (+) step 3 (Dlg4 structural constituent of postsynaptic density) [direct assay: PMID 22922712]
3. structural constituent of postsynaptic density, enabled by Dlg4 [biological aspect of ancestor: GO_REF:0000033]
   occurs in: postsynaptic density [PMID 22922712]
   part of: positive regulation of excitatory synapse assembly [PMID 22922712]